One subsystem of iECB_1328, a genome-scale metabolic model of Escherichia coli B str. REL606: 271 reactions and 7 genes (part 2 of 2).

134. D-glycerate transport via diffusion (extracellular to periplasm)
   (R)-Glycerate [extracellular space] <=> (R)-Glycerate [periplasm]
   Genes: phoE or ompF or ompN or ompC

135. GMP transport via diffusion (extracellular to periplasm)
   GMP [extracellular space] <=> GMP [periplasm]
   Genes: ompN or ompC or phoE or ompF

136. Glycolate transport via diffusion (extracellular to periplasm)
   Glycolate [extracellular space] <=> Glycolate [periplasm]
   Genes: phoE or ompF or ompN or ompC

137. Glycerol transport via diffusion (extracellular to periplasm)
   Glycerol [extracellular space] <=> Glycerol [periplasm]
   Genes: phoE or ompF or ompN or ompC

138. Guanosine transport via diffusion (extracellular to periplasm)
   Guanosine [extracellular space] <=> Guanosine [periplasm]
   Genes: phoE or ompF or ompN or ompC

139. Glutathione (ox) transport via diffusion (extracellular to periplasm)
   Oxidized glutathione [extracellular space] <=> Oxidized glutathione [periplasm]
   Genes: phoE or ompF or ompN or ompC

140. H2s transport via diffusion (extracellular to periplasm)
   Hydrogen sulfide [extracellular space] <=> Hydrogen sulfide [periplasm]
   Genes: phoE or ompF or ompN or ompC

141. Hydrogen transport via diffusion (extracellular to periplasm)
   Hydrogen [extracellular space] <=> Hydrogen [periplasm]
   Genes: phoE or ompF or ompN or ompC

142. Glutathione transport via diffusion (extracellular to periplasm)
   Reduced glutathione [extracellular space] <=> Reduced glutathione [periplasm]
   Genes: phoE or ompF or ompN or ompC

143. 3-hydroxycinnamic acid transport via diffusion (extracellular to periplasm)
   3-hydroxycinnamic acid [extracellular space] <=> 3-hydroxycinnamic acid [periplasm]
   Genes: phoE or ompF or ompN or ompC

144. GTP transport via diffusion (extracellular to periplasm)
   GTP [extracellular space] <=> GTP [periplasm]
   Genes: phoE or ompF or ompN or ompC

145. Hydrogen peroxide transport via diffusion (external)
   Hydrogen peroxide [extracellular space] <=> Hydrogen peroxide [periplasm]
   Genes: phoE or ompF or ompN or ompC

146. H2O transport via diffusion (extracellular to periplasm)
   H2O [extracellular space] <=> H2O [periplasm]
   Genes: ompA or yshA or ompC or phoE or ompG or ompN or ompF (can also be spontaneous)

147. Hexanoate transport via diffusion (extracellular to periplasm)
   Hexanoate (n-C6:0) [extracellular space] <=> Hexanoate (n-C6:0) [periplasm]
   Genes: ompC or phoE or ompF or ompN

148. Mercury (Hg+2) transport via diffusion (extracellular to periplasm)
   Mercury charged 2 [extracellular space] <=> Mercury charged 2 [periplasm]
   Genes: phoE or ompF or ompN or ompC

149. DIMP transport via diffusion (extracellular to periplasm)
   DIMP C10H12N4O7P [extracellular space] <=> DIMP C10H12N4O7P [periplasm]
   Genes: phoE or ompF or ompN or ompC

150. Hypoxanthine transport via diffusion (extracellular to periplasm)
   Hypoxanthine [extracellular space] <=> Hypoxanthine [periplasm]
   Genes: phoE or ompF or ompN or ompC

151. Proton transport via diffusion (extracellular to periplasm)
   H+ [extracellular space] <=> H+ [periplasm]
   Genes: ompF or ompN or ompC or phoE

152. L-histidine transport via diffusion (extracellular to periplasm)
   L-Histidine [extracellular space] <=> L-Histidine [periplasm]
   Genes: phoE or ompF or ompN or ompC

153. L-homoserine transport via diffusion (extracellular to periplasm)
   L-Homoserine [extracellular space] <=> L-Homoserine [periplasm]
   Genes: phoE or ompF or ompN or ompC

154. Deoxyinosine transport via diffusion (extracellular to periplasm)
   Deoxyinosine [extracellular space] <=> Deoxyinosine [periplasm]
   Genes: phoE or ompF or ompN or ompC

155. 3-(3-hydroxyphenyl)propionate transport via diffusion (extracellular to periplasm)
   3-(3-hydroxy-phenyl)propionate [extracellular space] <=> 3-(3-hydroxy-phenyl)propionate [periplasm]
   Genes: ompF or ompN or ompC or phoE

156. L-idonate transport via diffusion (extracellular to periplasm)
   L-Idonate [extracellular space] <=> L-Idonate [periplasm]
   Genes: phoE or ompF or ompN or ompC

157. L-isoleucine transport via diffusion (extracellular to periplasm)
   L-Isoleucine [extracellular space] <=> L-Isoleucine [periplasm]
   Genes: phoE or ompF or ompN or ompC

158. Isethionate transport via diffusion (extracellular to periplasm)
   Isethionic acid [extracellular space] <=> Isethionic acid [periplasm]
   Genes: phoE or ompF or ompN or ompC

159. IMP transport via diffusion (extracellular to periplasm)
   IMP [extracellular space] <=> IMP [periplasm]
   Genes: phoE or ompF or ompN or ompC

160. Indole transport via diffusion (extracellular to periplasm)
   Indole [extracellular space] <=> Indole [periplasm]
   Genes: phoE or ompF or ompN or ompC

161. Inositol transport via diffusion (extracellular to periplasm)
   Myo-Inositol [extracellular space] <=> Myo-Inositol [periplasm]
   Genes: phoE or ompF or ompN or ompC

162. Potassium transport via diffusion (extracellular to periplasm)
   Potassium [extracellular space] <=> Potassium [periplasm]
   Genes: phoE or ompF or ompN or ompC

163. L-lactate transport via diffusion (extracellular to periplasm)
   L-Lactate [extracellular space] <=> L-Lactate [periplasm]
   Genes: ompF or ompN or ompC or phoE

164. L-alanyl-D-glutamate transport via diffusion (extracellular to periplasm)
   L-alanine-D-glutamate [extracellular space] <=> L-alanine-D-glutamate [periplasm]
   Genes: ompC or ompN or phoE or ompF

165. L-alanyl-L-glutamate transport via diffusion (extracellular to periplasm)
   L-alanine-L-glutamate [extracellular space] <=> L-alanine-L-glutamate [periplasm]
   Genes: ompC or ompN or phoE or ompF

166. L-lysine transport via diffusion (extracellular to periplasm)
   L-Lysine [extracellular space] <=> L-Lysine [periplasm]
   Genes: phoE or ompF or ompN or ompC

167. L-Lyxose transport via diffusion (extracellular to periplasm)
   L-Lyxose [extracellular space] <=> L-Lyxose [periplasm]
   Genes: phoE or ompF or ompN or ompC

168. D-Malate transport via diffusion (extracellular to periplasm)
   D-Malate [extracellular space] <=> D-Malate [periplasm]
   Genes: ompC or ompN or phoE or ompF

169. Lactose transport via diffusion (extracellular to periplasm)
   Lactose [extracellular space] <=> Lactose [periplasm]
   Genes: phoE or ompF or ompN or ompC

170. Lipoate transport via diffusion (extracellular to periplasm)
   Lipoate [extracellular space] <=> Lipoate [periplasm]
   Genes: ompN or ompC or ompF or phoE

171. L-leucine transport via diffusion (extracellular to periplasm)
   L-Leucine [extracellular space] <=> L-Leucine [periplasm]
   Genes: phoE or ompF or ompN or ompC

172. Malate transport via diffusion (extracellular to periplasm)
   L-Malate [extracellular space] <=> L-Malate [periplasm]
   Genes: phoE or ompF or ompN or ompC

173. Mannose 6-phosphate transport via diffusion (extracellular to periplasm)
   D-Mannose 6-phosphate [extracellular space] <=> D-Mannose 6-phosphate [periplasm]
   Genes: phoE or ompF or ompN or ompC

174. 2-O-alpha-mannosyl-D-glycerate transport via diffusion (extracellular to periplasm)
   2(alpha-D-Mannosyl)-D-glycerate [extracellular space] <=> 2(alpha-D-Mannosyl)-D-glycerate [periplasm]
   Genes: phoE or ompF or ompN or ompC

175. D-mannose transport via diffusion (extracellular to periplasm)
   D-Mannose [extracellular space] <=> D-Mannose [periplasm]
   Genes: phoE or ompF or ompN or ompC

176. Melibiose transport via diffusion (extracellular to periplasm)
   Melibiose [extracellular space] <=> Melibiose [periplasm]
   Genes: phoE or ompF or ompN or ompC

177. Methanol transport via diffusion (extracellular to periplasm)
   Methanol [extracellular space] <=> Methanol [periplasm]
   Genes: ompN or ompF or ompC or phoE

178. D-methionine transport via diffusion (extracellular to periplasm)
   D-Methionine [extracellular space] <=> D-Methionine [periplasm]
   Genes: phoE or ompF or ompN or ompC

179. L-methionine S-oxide diffusion (extracellular)
   L-Methionine Sulfoxide [extracellular space] <=> L-Methionine Sulfoxide [periplasm]
   Genes: phoE or ompF or ompN or ompC

180. L-methionine R-oxide diffusion (extracellular)
   L-methionine-R-sulfoxide [extracellular space] <=> L-methionine-R-sulfoxide [periplasm]
   Genes: phoE or ompF or ompN or ompC

181. S-methyl-L-methionine transport via diffusion (extracellular to periplasm)
   S-Methyl-L-methionine [extracellular space] <=> S-Methyl-L-methionine [periplasm]
   Genes: phoE or ompF or ompN or ompC

182. Mannitol transport via diffusion (extracellular to periplasm)
   D-Mannitol [extracellular space] <=> D-Mannitol [periplasm]
   Genes: phoE or ompF or ompN or ompC

183. L-methionine transport via diffusion (extracellular to periplasm)
   L-Methionine [extracellular space] <=> L-Methionine [periplasm]
   Genes: phoE or ompF or ompN or ompC

184. Magnesium (Mg+2) transport via diffusion (extracellular to periplasm)
   Magnesium [extracellular space] <=> Magnesium [periplasm]
   Genes: phoE or ompF or ompN or ompC

185. Manganese (Mn+2) transport via diffusion (extracellular to periplasm)
   Manganese [extracellular space] <=> Manganese [periplasm]
   Genes: phoE or ompF or ompN or ompC

186. Minocycline transport via diffusion (extracellular to periplasm)
   Minocycline [extracellular space] <=> Minocycline [periplasm]
   Genes: ompN or ompC or ompF or phoE

187. Molybdate transport via diffusion (extracellular to periplasm)
   Molybdate [extracellular space] <=> Molybdate [periplasm]
   Genes: phoE or ompF or ompN or ompC

188. Methanesulfonate transport via diffusion (extracellular to periplasm)
   Methanesulfonate [extracellular space] <=> Methanesulfonate [periplasm]
   Genes: phoE or ompF or ompN or ompC

189. Nitrious oxide transport via diffusion (extracellular to periplasm)
   Nitrous oxide [extracellular space] <=> Nitrous oxide [periplasm]
   Genes: phoE or ompF or ompN or ompC

190. Nicotinic acid transport via diffusion (extracellular to periplasm)
   Nicotinate [extracellular space] <=> Nicotinate [periplasm]
   Genes: phoE or ompF or ompN or ompC

191. Sodium transport via diffusion (extracellular to periplasm)
   Sodium [extracellular space] <=> Sodium [periplasm]
   Genes: phoE or ompF or ompN or ompC

192. Nitric oxide transport via diffusion (extracellular to periplasm)
   Nitric oxide [extracellular space] <=> Nitric oxide [periplasm]
   Genes: phoE or ompF or ompN or ompC

193. Ammonia transport via diffusion (extracellular to periplasm)
   Ammonium [extracellular space] <=> Ammonium [periplasm]
   Genes: phoE or ompF or ompN or ompC

194. Nickel transport via diffusion (extracellular to periplasm)
   Nickel [extracellular space] <=> Nickel [periplasm]
   Genes: phoE or ompF or ompN or ompC

195. NMN transport via diffusion (extracellular to periplasm)
   NMN [extracellular space] <=> NMN [periplasm]
   Genes: phoE or ompF or ompN or ompC

196. Nitrite transport via diffusion (extracellular to periplasm)
   Nitrite [extracellular space] <=> Nitrite [periplasm]
   Genes: phoE or ompF or ompN or ompC

197. Nitrate transport via diffusion (extracellular to periplasm)
   Nitrate [extracellular space] <=> Nitrate [periplasm]
   Genes: ompN or phoE or ompF or ompC

198. Octanoate transport via diffusion (extracellular to periplasm)
   Octanoate (n-C8:0) [extracellular space] <=> Octanoate (n-C8:0) [periplasm]
   Genes: phoE or ompF or ompN or ompC

199. Superoxide anion transport via diffusion (extracellular to periplasm)
   Superoxide anion [extracellular space] <=> Superoxide anion [periplasm]
   Genes: ompN or ompC or phoE or ompF

200. Oxygen transport via diffusion (extracellular to periplasm)
   O2 [extracellular space] <=> O2 [periplasm]
   Genes: phoE or ompF or ompN or ompC

201. Ornithine transport via diffusion (extracellular to periplasm)
   Ornithine [extracellular space] <=> Ornithine [periplasm]
   Genes: phoE or ompF or ompN or ompC

202. Orotate transport via diffusion (extracellular to periplasm)
   Orotate [extracellular space] <=> Orotate [periplasm]
   Genes: ompC or ompN or ompF or phoE

203. Phenethylamine transport via diffusion (extracellular to periplasm)
   Phenethylamine [extracellular space] <=> Phenethylamine [periplasm]
   Genes: phoE or ompF or ompN or ompC

204. Phenethylacetaldehyde transport via diffusion (extracellular to periplasm)
   Phenylacetaldehyde [extracellular space] <=> Phenylacetaldehyde [periplasm]
   Genes: phoE or ompF or ompN or ompC

205. L-phenylalanine transport via diffusion (extracellular to periplasm)
   L-Phenylalanine [extracellular space] <=> L-Phenylalanine [periplasm]
   Genes: phoE or ompF or ompN or ompC

206. Phosphate transport via diffusion (extracellular to periplasm)
   Phosphate [extracellular space] <=> Phosphate [periplasm]
   Genes: phoE or ompF or ompN or ompC

207. Pantothenate transport via diffusion (extracellular to periplasm)
   (R)-Pantothenate [extracellular space] <=> (R)-Pantothenate [periplasm]
   Genes: phoE or ompF or ompN or ompC

208. Propanal transport via diffusion (extracellular to periplasm)
   Propanal [extracellular space] <=> Propanal [periplasm]
   Genes: phoE or ompF or ompN or ompC

209. Propionate transport via diffusion
   Propionate (n-C3:0) [extracellular space] <=> Propionate (n-C3:0) [periplasm]
   Genes: ompN or ompF or ompC or phoE

210. 3-phenylpropionate transport via diffusion (extracellular to periplasm)
   Phenylpropanoate [extracellular space] <=> Phenylpropanoate [periplasm]
   Genes: phoE or ompF or ompN or ompC

211. Phosphonate transport via diffusion (extracellular to periplasm)
   Phosphonate [extracellular space] <=> Phosphonate [periplasm]
   Genes: phoE or ompF or ompN or ompC

212. L-Prolinylglycine transport via diffusion (extracellular to periplasm)
   L-Prolinylglycine [extracellular space] <=> L-Prolinylglycine [periplasm]
   Genes: phoE or ompF or ompN or ompC

213. Phospho-L-serine transport via diffusion (extracellular to periplasm)
   O-Phospho-L-serine [extracellular space] <=> O-Phospho-L-serine [periplasm]
   Genes: phoE or ompF or ompN or ompC

214. L-proline transport via diffusion (extracellular to periplasm)
   L-Proline [extracellular space] <=> L-Proline [periplasm]
   Genes: ompN or ompC or phoE or ompF

215. Psicoselysine transporter via diffusion (extracellular)
   Psicoselysine [extracellular space] <=> Psicoselysine [periplasm]
   Genes: ompC or ompN or phoE or ompF

216. Ribose 5-phosphate transport via diffusion (extracellular to periplasm)
   Alpha-D-Ribose 5-phosphate [extracellular space] <=> Alpha-D-Ribose 5-phosphate [periplasm]
   Genes: phoE or ompF or ompN or ompC

217. Putrescine transport via diffusion (extracellular to periplasm)
   Putrescine [extracellular space] <=> Putrescine [periplasm]
   Genes: phoE or ompF or ompN or ompC

218. Ribose transport via diffusion (extracellular to periplasm)
   D-Ribose [extracellular space] <=> D-Ribose [periplasm]
   Genes: phoE or ompF or ompN or ompC

219. L-rhamnose transport via diffusion (extracellular to periplasm)
   L-Rhamnose [extracellular space] <=> L-Rhamnose [periplasm]
   Genes: ompC or phoE or ompF or ompN

220. Pyridoxamine transport via diffusion (extracellular)
   Pyridoxamine [extracellular space] <=> Pyridoxamine [periplasm]
   Genes: ompC or ompF or ompN or phoE

221. Pyridoxine transport via diffusion (extracellular)
   Pyridoxine [extracellular space] <=> Pyridoxine [periplasm]
   Genes: ompC or ompF or ompN or phoE

222. Pyridoxal transport via diffusion (extracellular)
   Pyridoxal [extracellular space] <=> Pyridoxal [periplasm]
   Genes: ompC or ompF or ompN or phoE

223. Pyruvate transport via diffusion (extracellular to periplasm)
   Pyruvate [extracellular space] <=> Pyruvate [periplasm]
   Genes: phoE or ompF or ompN or ompC

224. Quinate transport via diffusion (extracellular to periplasm)
   Quinate [extracellular space] <=> Quinate [periplasm]
   Genes: ompC or ompN or phoE or ompF

225. Sulfate transport via diffusion (extracellular to periplasm)
   Sulfate [extracellular space] <=> Sulfate [periplasm]
   Genes: phoE or ompF or ompN or ompC

226. D-sorbitol transport via diffusion (extracellular to periplasm)
   D-Sorbitol [extracellular space] <=> D-Sorbitol [periplasm]
   Genes: phoE or ompF or ompN or ompC

227. Spermidine transport via diffusion (extracellular to periplasm)
   Spermidine [extracellular space] <=> Spermidine [periplasm]
   Genes: phoE or ompF or ompN or ompC

228. Selenate transport via diffusion (extracellular to periplasm)
   Selenate [extracellular space] <=> Selenate [periplasm]
   Genes: ompN or ompF or ompC or phoE

229. Succinate transport via diffusion (extracellular to periplasm)
   Succinate [extracellular space] <=> Succinate [periplasm]
   Genes: phoE or ompF or ompN or ompC

230. Sucrose transport transport via diffusion (extracellular to periplasm)
   Sucrose [extracellular space] <=> Sucrose [periplasm]
   Genes: phoE or ompF or ompN or ompC

231. L-serine transport via diffusion (extracellular to periplasm)
   L-Serine [extracellular space] <=> L-Serine [periplasm]
   Genes: phoE or ompF or ompN or ompC

232. Sulfoaceate transport via diffusion (extracellular to periplasm)
   Sulfoacetate [extracellular space] <=> Sulfoacetate [periplasm]
   Genes: ompN or ompC or phoE or ompF

233. D-tartrate transport via diffusion (extracellular to periplasm)
   D-tartrate [extracellular space] <=> D-tartrate [periplasm]
   Genes: ompN or ompC or phoE or ompF

234. Tartrate transport via diffusion (extracellular to periplasm)
   L-tartrate [extracellular space] <=> L-tartrate [periplasm]
   Genes: phoE or ompF or ompN or ompC

235. Taurine transport via diffusion (extracellular to periplasm)
   Taurine [extracellular space] <=> Taurine [periplasm]
   Genes: phoE or ompF or ompN or ompC

236. Shikimate transport via diffusion (extracellular to periplasm)
   Shikimate [extracellular space] <=> Shikimate [periplasm]
   Genes: phoE or ompF or ompN or ompC

237. Selenite transport via diffusion (extracellular to periplasm)
   Selenite [extracellular space] <=> Selenite [periplasm]
   Genes: ompN or ompF or ompC or phoE

238. SO2 transport via diffusion (extracellular to periplasm)
   Sulfur dioxide [extracellular space] <=> Sulfur dioxide [periplasm]
   Genes: phoE or ompF or ompN or ompC

239. Thiocyanate transport via diffusion (extracellular to periplasm)
   Thiocyanate [extracellular space] <=> Thiocyanate [periplasm]
   Genes: phoE or ompF or ompN or ompC

240. Sulfite transport via diffusion (extracellular to periplasm)
   Sulfite [extracellular space] <=> Sulfite [periplasm]
   Genes: phoE or ompF or ompN or ompC

241. Thymidine transport via diffusion (extracellular to periplasm)
   Thymidine [extracellular space] <=> Thymidine [periplasm]
   Genes: phoE or ompF or ompN or ompC

242. Thiamine transport via diffusion (extracellular to periplasm)
   Thiamin [extracellular space] <=> Thiamin [periplasm]
   Genes: phoE or ompF or ompN or ompC

243. Thiosulfate transport via diffusion (extracellular to periplasm)
   Thiosulfate [extracellular space] <=> Thiosulfate [periplasm]
   Genes: phoE or ompF or ompN or ompC

244. Phospho-L-threonine transport via diffusion (extracellular to periplasm)
   L-Threonine O-3-phosphate [extracellular space] <=> L-Threonine O-3-phosphate [periplasm]
   Genes: phoE or ompF or ompN or ompC

245. Tetracycline transport via diffusion (extracellular to periplasm)
   Tetracycline [extracellular space] <=> Tetracycline [periplasm]
   Genes: ompN or ompC or ompF or phoE

246. Tungstate transport via diffusion (extracellular to periplasm)
   Tungstate [extracellular space] <=> Tungstate [periplasm]
   Genes: ompC or ompN or phoE or ompF

247. Tyramine transport via diffusion (extracellular to periplasm)
   Tyramine [extracellular space] <=> Tyramine [periplasm]
   Genes: phoE or ompF or ompN or ompC

248. Phopho-L-tyrosine transport via diffusion (extracellular to periplasm)
   Phosphotyrosine [extracellular space] <=> Phosphotyrosine [periplasm]
   Genes: ompC or phoE or ompF or ompN

249. L-threonine transport via diffusion (extracellular to periplasm)
   L-Threonine [extracellular space] <=> L-Threonine [periplasm]
   Genes: phoE or ompF or ompN or ompC

250. Thymine transport via diffusion (extracellular to periplasm)
   Thymine [extracellular space] <=> Thymine [periplasm]
   Genes: ompF or ompN or ompC or phoE

251. Trimethylamine N-oxide transport via diffusion (extracellular to periplasm)
   Trimethylamine N-oxide [extracellular space] <=> Trimethylamine N-oxide [periplasm]
   Genes: phoE or ompF or ompN or ompC

252. Trimethylamine transport via diffusion (extracellular to periplasm)
   Trimethylamine [extracellular space] <=> Trimethylamine [periplasm]
   Genes: phoE or ompF or ompN or ompC

253. L-tyrosine transport via diffusion (extracellular to periplasm)
   L-Tyrosine [extracellular space] <=> L-Tyrosine [periplasm]
   Genes: phoE or ompF or ompN or ompC

254. UDP-N-acetyl-D-glucosamine transport via diffusion (extracellular to periplasm)
   UDP-N-acetyl-D-glucosamine [extracellular space] <=> UDP-N-acetyl-D-glucosamine [periplasm]
   Genes: phoE or ompF or ompN or ompC

255. Trehalose transport via diffusion (extracellular to periplasm)
   Trehalose [extracellular space] <=> Trehalose [periplasm]
   Genes: phoE or ompF or ompN or ompC

256. L-tryptophan transport via diffusion (extracellular to periplasm)
   L-Tryptophan [extracellular space] <=> L-Tryptophan [periplasm]
   Genes: phoE or ompF or ompN or ompC

257. UDP-N-acetyl-D-galactosamine transport via diffusion (extracellular to periplasm)
   UDP-N-acetyl-D-galactosamine [extracellular space] <=> UDP-N-acetyl-D-galactosamine [periplasm]
   Genes: phoE or ompF or ompN or ompC

258. UDPgalactose transport via diffusion (extracellular to periplasm)
   UDPgalactose [extracellular space] <=> UDPgalactose [periplasm]
   Genes: phoE or ompF or ompN or ompC

259. UDP-D-glucuronate transport via diffusion (extracellular to periplasm)
   UDP-D-glucuronate [extracellular space] <=> UDP-D-glucuronate [periplasm]
   Genes: phoE or ompF or ompN or ompC

260. UDPglucose transport via diffusion (extracellular to periplasm)
   UDPglucose [extracellular space] <=> UDPglucose [periplasm]
   Genes: phoE or ompF or ompN or ompC

261. UMP transport via diffusion (extracellular to periplasm)
   UMP [extracellular space] <=> UMP [periplasm]
   Genes: ompF or ompN or ompC or phoE

262. Uracil transport via diffusion (extracellular to periplasm)
   Uracil [extracellular space] <=> Uracil [periplasm]
   Genes: phoE or ompF or ompN or ompC

263. Urea transport via diffusion (extracellular to periplasm)
   Urea [extracellular space] <=> Urea [periplasm]
   Genes: phoE or ompF or ompN or ompC

264. D-arabinose transport via diffusion (extracellular to periplasm)
   D Arabinose [extracellular space] <=> D Arabinose [periplasm]
   Genes: phoE or ompF or ompN or ompC

265. L-valine transport via diffusion (extracellular to periplasm)
   L-Valine [extracellular space] <=> L-Valine [periplasm]
   Genes: phoE or ompF or ompN or ompC

266. Xanthine transport via diffusion (extracellular to periplasm)
   Xanthine [extracellular space] <=> Xanthine [periplasm]
   Genes: phoE or ompF or ompN or ompC

267. XMP transport via diffusion (extracellular to periplasm)
   Xanthosine 5'-phosphate [extracellular space] <=> Xanthosine 5'-phosphate [periplasm]
   Genes: phoE or ompF or ompN or ompC

268. Xanthosine transport via diffusion (extracellular to periplasm)
   Xanthosine [extracellular space] <=> Xanthosine [periplasm]
   Genes: phoE or ompF or ompN or ompC

269. L-xylulose transport via diffusion (extracellular to periplasm)
   L-Xylulose [extracellular space] <=> L-Xylulose [periplasm]
   Genes: phoE or ompF or ompN or ompC

270. D-xylose transport via diffusion (extracellular to periplasm)
   D-Xylose [extracellular space] <=> D-Xylose [periplasm]
   Genes: phoE or ompF or ompN or ompC

271. Zinc (Zn+2) transport via diffusion (extracellular to periplasm)
   Zinc [extracellular space] <=> Zinc [periplasm]
   Genes: phoE or ompF or ompN or ompC

Subsystem: Transport, Outer Membrane Porin